KEGG pathway enrichment of the S100 genes and their significantly related genes selected from the top 5 module analysis
An Integrated Bioinformatic Analysis of the S100 Gene Family for the Prognosis of Colorectal Cancer. Meng-Lu Zeng, et al. Biomed Res Int. 2020;2020:4746929. PMC7718059, F8

KEGG pathway enrichment of the S100 genes and their significantly related genes selected from the top 5 module analysis. (a) Cytokine-cytokine receptor interaction. (b) Chemokine signaling pathway.

Automatic matches of the figure's words to Homo sapiens gene names (unchecked): MAG, BAD, CRK
